transcription factor TFIIH complex
Organism: Saccharomyces cerevisiae S288C
Source: CYC2008 curated catalogue

Subunits:
CCL1
KIN28
RAD3
SSL1
SSL2
TFB1
TFB2
TFB3
TFB4
TFB5

Method: Affinity Capture-Western,Affinity Capture-MS
References: PMID 15220919